pentabromodiphenyl ether
Larus argentatus, Comparative Toxicogenomics Database, MeSH C086401

Pentabromodiphenyl ether results in decreased expression of mRNA:
- TTR (PMID 18983098)
